SH3BGRL: innate immunity interactions
Curated in InnateDB. Organism: Homo sapiens.

IL7R interacts with SH3BGRL (physical association). anti bait coimmunoprecipitation, CD4-positive helper T cell, PMID 20167604